Reaction pattern (SMIRKS) and its reactant and product patterns
[#7:3]-[#6](=O)-[#8:2]-[c:1]1[c:6][c:7][c:8][c:9][c:10]1
[#8:2]-[c:1]1[c:10][c:9][c:8][c:7][c:6]1.[#7:3]

Rule Phenylcarbamate derivative > Phenol derivative + Amine: [#7:3]-[#6](=O)-[#8:2]-[c:1]1[c:6][c:7][c:8][c:9][c:10]1>>[#8:2]-[c:1]1[c:10][c:9][c:8][c:7][c:6]1.[#7:3]